Target: NIPSNAP3B
Organism: Homo sapiens
Identifier: Q9BS92
Protein name: Protein NipSnap homolog 3B

Regulation collected from pathway and interaction resources:
- AR (Androgen receptor) regulates transcription of NIPSNAP3B [HTRIdb; PMID 20610535]

Intercellular roles and location: intracellular